MNXR146002: Phenylalanine mitochondrial transport via proton symport

Reaction: PMF [side 1] + L-phenylalanine [side 1] = PMF [side 2] + L-phenylalanine [side 2]
Mass and charge balanced. Transport between compartments.
Compounds:
- PMF (MNXM01; mnx:PMF), H, charge 1, SMILES [H+]
- L-phenylalanine (MNXM741664; chebi:58095), C9H11NO2, charge 0, SMILES [NH3+][C@@H](CC1=CC=CC=C1)C(=O)[O-]
EC numbers: 2.A.3.1.-

The same reaction in each source database:
- BiGG PHEt2m (Phenylalanine mitochondrial transport via proton symport): H+ [cytosol] + L-Phenylalanine [cytosol] = H+ [mitochondrion] + L-Phenylalanine [mitochondrion]
- BiGG PHEt2r (L phenylalanine reversible transport via proton symport): H+ [cytosol] + L-Phenylalanine [cytosol] = H+ [extracellular] + L-Phenylalanine [extracellular]
- BiGG PHEt2rpp (L-phenylalanine reversible transport via proton symport (periplasm)): H+ [cytosol] + L-Phenylalanine [cytosol] = H+ [periplasm] + L-Phenylalanine [periplasm]
- BiGG PHEt_h (Amino acid transporter (Phe-L), chloroplast): H+ [cytosol] + L-Phenylalanine [cytosol] = H+ [chloroplast] + L-Phenylalanine [chloroplast]
- MetaCyc RXN-14646 (L-phenylalanine:proton symport): L-phenylalanine [outside] + H+ [outside] => L-phenylalanine [inside] + H+ [inside]
- MetaCyc TRANS-RXN-56 (phenylalanine:proton symport): H+ [outside] + L-phenylalanine [outside] <=> H+ [inside] + L-phenylalanine [inside]
- Rhea 28923: L-phenylalanine(in) + H(+)(in) = L-phenylalanine(out) + H(+)(out)
- ModelSEED rxn05306 (TRANS-RXNBWI-115637.ce.maizeexp.PHE_PHE; General amino acid permease AGP1; L-phenylalanine reversible transport via proton symport; L-phenylalanine transport in/out via proton symport; L-phenylalaninereversibletransportviaprotonsymport; Phenylalanine transport via proton symport; TRANS-RXN-56.cp; phenylalanine:proton symport): L-Phenylalanine [outside] + H+ [outside] = L-Phenylalanine [inside] + H+ [inside]
- ModelSEED rxn09117 (TRANS-RXN-56.cp; General amino acid permease AGP1; L-phenylalanine reversible transport via proton symport; L-phenylalanine transport in/out via proton symport; L-phenylalaninereversibletransportviaprotonsymport; Phenylalanine transport via proton symport; phenylalanine:proton symport): L-Phenylalanine [outside] + H+ [outside] = L-Phenylalanine [inside] + H+ [inside]
- ModelSEED rxn09724 (Phenylalanine mitochondrial transport via proton symport; General amino acid permease AGP1; L-phenylalanine reversible transport via proton symport; L-phenylalanine transport in/out via proton symport; L-phenylalaninereversibletransportviaprotonsymport; PHEt2m; Phenylalanine transport via proton symport; TRANS-RXN-56.cp; phenylalanine:proton symport): L-Phenylalanine [outside] + H+ [outside] = L-Phenylalanine [inside] + H+ [inside]
- ModelSEED rxn40745 (Cotransport of L-phenylalanine and H+): 2 L-Phenylalanine [outside] + 2 H+ [outside] = 2 L-Phenylalanine [inside] + 2 H+ [inside]
- VMH PHEt2: h [extracellular] + L-phenylalanine [extracellular] => h [cytosol] + L-phenylalanine [cytosol]
- VMH PHEt2pp: h [periplasm] + L-phenylalanine [periplasm] => h [cytosol] + L-phenylalanine [cytosol]
- VMH PHEt2r: h [extracellular] + L-phenylalanine [extracellular] => h [cytosol] + L-phenylalanine [cytosol]
- VMH PHEt2rpp: h [periplasm] + L-phenylalanine [periplasm] => h [cytosol] + L-phenylalanine [cytosol]
- VMH r1455: h [cytosol] + L-phenylalanine [cytosol] => h [mitochondrion] + L-phenylalanine [mitochondrion]
